MNXR153075: UDP-alpha-D-galactose:N-acetyl-beta-D-glucosaminyl-(1->3)-beta-D-galactosyl-(1->4)-beta-D-glucosyl-(1<->1)-ceramide 4-beta-D-galactosyltransferase

Reaction: UDP + a neolactoside nLc4Cer(d18:1(4E)) = a beta-D-GlcNAc-(1->3)-beta-D-Gal-(1->4)-beta-D-Glc-(1<->1)-Cer(d18:1(4E)) + UDP-alpha-D-galactose
Not balanced or not checked.
Compounds:
- UDP (MNXM1102128; chebi:58223), C9H11N2O12P2, charge -3, SMILES O=C1C=CN([C@@H]2O[C@H](COP(=O)([O-])OP(=O)([O-])[O-])[C@@H](O)[C@H]2O)C(=O)N1
- a neolactoside nLc4Cer(d18:1(4E)) (MNXM729627; chebi:17006), C45H79N2O23*, charge 0, SMILES [*]C(=O)N[C@@H](CO[C@@H]1O[C@H](CO)[C@@H](O[C@@H]2O[C@H](CO)[C@H](O)[C@H](O[C@@H]3O[C@H](CO)[C@@H](O[C@@H]4O[C@H](CO)[C@H](O)[C@H](O)[C@H]4O)[C@H](O)[C@H]3NC(C)=O)[C@H]2O)[C@H](O)[C@H]1O)[C@H](O)/C=C/CCCCCCCCCCCCC
- a beta-D-GlcNAc-(1->3)-beta-D-Gal-(1->4)-beta-D-Glc-(1<->1)-Cer(d18:1(4E)) (MNXM1104053; chebi:17103), C39H69N2O18*, charge 0, SMILES [*]C(=O)N[C@@H](CO[C@@H]1O[C@H](CO)[C@@H](O[C@@H]2O[C@H](CO)[C@H](O)[C@H](O[C@@H]3O[C@H](CO)[C@@H](O)[C@H](O)[C@H]3NC(C)=O)[C@H]2O)[C@H](O)[C@H]1O)[C@H](O)/C=C/CCCCCCCCCCCCC
- UDP-alpha-D-galactose (MNXM1104754; chebi:66914), C15H22N2O17P2, charge -2, SMILES O=C1C=CN([C@@H]2O[C@H](COP(=O)([O-])OP(=O)([O-])O[C@H]3O[C@H](CO)[C@H](O)[C@H](O)[C@H]3O)[C@@H](O)[C@H]2O)C(=O)N1
EC numbers: 2.4.1.275 (neolactotriaosylceramide beta-1,4-galactosyltransferase)

The same reaction in each source database:
- KEGG R09755 (UDP-alpha-D-galactose:N-acetyl-beta-D-glucosaminyl-(1->3)-beta-D-galactosyl-(1->4)-beta-D-glucosyl-(1<->1)-ceramide 4-beta-D-galactosyltransferase): UDP-alpha-D-galactose + N-Acetyl-beta-D-glucosaminyl-(1->3)-beta-D-galactosyl-(1->4)-beta-D-glucosyl-(1<->1)-ceramide <=> UDP + beta-D-Galactosyl-(1->4)-N-acetyl-beta-D-glucosaminyl-(1->3)-beta-D-galactosyl-(1->4)-beta-D-glucosyl-(1<->1)-ceramide
- MetaCyc RXN-12229: UDP-alpha-D-galactose + a lactotriaosylceramide => a neolactotetraosylceramide + UDP + H+
- Rhea 31499: a beta-D-GlcNAc-(1->3)-beta-D-Gal-(1->4)-beta-D-Glc-(1<->1)-Cer(d18:1(4E)) + UDP-alpha-D-galactose = a neolactoside nLc4Cer(d18:1(4E)) + UDP + H(+)
